Organism: Escherichia coli K-12
EC: 2.6.1.11; 2.6.1.17
Copies in the complex: 2

Function:
Involved in transaminase activity. Involved in both the arginine and lysine biosynthetic pathways.

Reactions catalysed:
N-Acetyl-L-glutamate 5-semialdehyde + L-Glutamic acid => Oxoglutaric acid + N-Acetylornithine

Enzyme or complex: acetylornithine aminotransferase / N-succinyldiaminopimelate aminotransferase (Acetylornithine/succinyldiaminopimelate aminotransferase, argD, UniProt P18335)